TAOK2 (TAO kinase 2)
Homo sapiens, iPTMnet

Substrates (phosphorylation sites) (4):
- ELK1 (ETS transcription factor ELK1): S383 (HPRD); S383 (SIGNOR); PMID 12665513
- MAP2K3 (mitogen-activated protein kinase kinase 3): S218 (SIGNOR); PMID 11279118
- MAP2K6 (mitogen-activated protein kinase kinase 6): S207 (neXtProt); T211 (neXtProt); S207 (SIGNOR); PMID 10497253, 15458637, 11279118
- TAOK2 (TAO kinase 2): S181 (neXtProt); PMID 17158878
